One subsystem of iEC1368_DH5a, a genome-scale metabolic model of Escherichia coli DH5[alpha]: 22 reactions and 24 genes.
The model file names no subsystems; reactions are grouped by the subsystem or pathway that their identifiers have in BiGG, VMH, KEGG or MetaCyc, so a group may be only a fragment of its pathway.

reaction | equation | compartment | EC | gene rule | PMID
Alanyl-tRNA synthetase | L-Alanine + ATP + TRNA(Ala) -> L-Alanyl-tRNA(Ala) + AMP + Diphosphate | cytosol | 6.1.1.7 | AlaS [locus_381] | -
Arginyl-tRNA synthetase | L-Arginine + ATP + TRNA(Arg) -> AMP + L-Arginyl-tRNA(Arg) + Diphosphate | cytosol | 6.1.1.19 | ArgS [locus_2012] | -
Asparaginyl-tRNA synthetase | L-Asparagine + ATP + TRNA Asn -> AMP + L-Asparaginyl-tRNA(Asn) + Diphosphate | cytosol | 6.1.1.22 | AsnS [locus_226] | -
Aspartyl-tRNA synthetase | L-Aspartate + ATP + TRNA(Asp) -> AMP + L-Aspartyl-tRNA(Asp) + Diphosphate | cytosol | 6.1.1.12, 6.1.1.23 | AspS [locus_2002] | -
Cysteinyl-tRNA synthetase | ATP + L-Cysteine + TRNA(Cys) -> AMP + L-Cysteinyl-tRNA(Cys) + Diphosphate | cytosol | 6.1.1.16, 6.1.1.15 | CysS [locus_3881] | -
Glycyl-tRNA synthetase | ATP + Glycine + TRNA(Gly) -> AMP + Glycyl-tRNA(Gly) + Diphosphate | cytosol | 6.1.1.14 | GlyS [locus_2963] and GlyQ [locus_2964] | -
Histidyl-tRNA synthetase | ATP + L-Histidine + TRNA(His) -> AMP + L-Histidyl-tRNA(His) + Diphosphate | cytosol | 6.1.1.21 | HisS [locus_1318] | -
Glutaminyl-tRNA synthetase | ATP + L-Glutamine + TRNA(Gln) -> AMP + L-Glutaminyl-tRNA(Gln) + Diphosphate | cytosol | 6.1.1.18 | GlnS [locus_3852] | -
Isoleucyl-tRNA synthetase | ATP + L-Isoleucine + TRNA(Ile) -> AMP + L-Isoleucyl-tRNA(Ile) + Diphosphate | cytosol | 6.1.1.5 | IleS [locus_1616] | -
Leucyl-tRNA synthetase | ATP + L-Leucine + TRNA(Leu) -> AMP + L-Leucyl-tRNA(Leu) + Diphosphate | cytosol | 6.1.1.4 | LeuS [locus_3328] | -
Lysyl-tRNA synthetase | ATP + L-Lysine + TRNA(Lys) -> AMP + L-Lysine-tRNA (Lys) + Diphosphate | cytosol | 6.1.1.6 | LysU [locus_1160] or LysS [locus_2150] | -
Methionyl-tRNA synthetase | ATP + L-Methionine + TRNA(Met) -> AMP + L-Methionyl-tRNA (Met) + Diphosphate | cytosol | 6.1.1.10 | MetG [locus_2576] | -
Methionyl-tRNA formyltransferase | 10-Formyltetrahydrofolate + L-Methionyl-tRNA (Met) -> N-Formylmethionyl-tRNA + H+ + 5,6,7,8-Tetrahydrofolate | cytosol | 2.1.2.9 | Fmt [locus_3739] | -
Phenylalanyl-tRNA synthetase | ATP + L-Phenylalanine + TRNA(Phe) -> AMP + L-Phenylalanyl-tRNA(Phe) + Diphosphate | cytosol | 6.1.1.20 | PheT [locus_674] and PheS [locus_673] | -
Prolyl-tRNA synthetase | ATP + L-Proline + TRNA(Pro) -> AMP + Diphosphate + L-Prolyl-tRNA(Pro) | cytosol | 6.1.1.15 | ProS [locus_1437] | -
Seryl-tRNA synthetase | ATP + L-Serine + TRNA(Ser) -> AMP + Diphosphate + L-Seryl-tRNA(Ser) | cytosol | 6.1.1.11 | SerS [locus_187] | -
Seryl-tRNA synthetase (selenocystein) | ATP + L-Serine + TRNA(SeCys) -> AMP + Diphosphate + L-Seryl-tRNA(Sec) | cytosol | 6.1.1.11 | SerS [locus_187] | -
Selenocysteine synthase | Selenophosphate + L-Seryl-tRNA(Sec) -> H+ + Phosphate + L-Selenocysteinyl-tRNA(Sec) | cytosol | 2.9.1.1 | SelA [locus_2997] | -
Threonyl-tRNA synthetase | ATP + L-Threonine + TRNA(Thr) -> AMP + Diphosphate + L-Threonyl-tRNA(Thr) | cytosol | 6.1.1.3 | ThrS [locus_669] | -
Tyrosyl-tRNA synthetase | ATP + TRNA(Tyr) + L-Tyrosine -> AMP + Diphosphate + L-Tyrosyl-tRNA(Tyr) | cytosol | 6.1.1.1 | TyrS [locus_753] | -
Tryptophanyl-tRNA synthetase | ATP + TRNA(Trp) + L-Tryptophan -> AMP + Diphosphate + L-Tryptophanyl-tRNA(Trp) | cytosol | 6.1.1.2 | TrpS [locus_2658] | -
Valyl-tRNA synthetase | ATP + TRNA(Val) + L-Valine -> AMP + Diphosphate + L-Valyl-tRNA(Val) | cytosol | 6.1.1.9 | ValS [locus_3443] | -

Genes: AlaS, ArgS, AsnS, AspS, CysS, Fmt, GlyS, GlyQ, HisS, GlnS, IleS, LeuS, LysU, LysS, MetG, PheT, PheS, ProS, SelA, SerS, ThrS, TyrS, TrpS, ValS

Subsystem: tRNA charging